Kinetic measurements of one enzymatic reaction
Bacillus cereus: Acting on amino acids and derivatives (EC 5.1.1), BC_0371 (Q81IL5). Source: Prediction and assignment of function for a divergent N-succinyl amino acid racemase (PMID 17603539).
  forward direction; cofactor Mg2+; recombinant; pH 8, 25 °C; kcat/Km(L-Leucyl-L-arginine) 140 M^-1 s^-1, concentration(Mg2+) 0.01 M, kcat 2.3 s^-1, Km(L-Leucyl-L-arginine) 0.016 M

Reaction: L-Leucyl-L-arginine <-> L-Leucyl-D-arginine (SABIO-RK)